Pathway figure: Molecular pathways in tear fluid
Paper: Comparative
Tear Fluid Proteomics to Explore Treatment
Responsiveness in Diabetic Macular Edema: A Pilot Study. I-Hsin Ma, et al. J Proteome Res. 2025 Aug 29;24(10). PMC12501991, F6
Candidate Homo sapiens genes, from OCR of the figure and alias matching: SERPING1, TIMP1, NOTCH1

Caption: Molecular pathways in tear fluid. A. Pathways enriched in tear fluid proteome of treatment responders and corresponding pathophysiology in illustration. Complement and innate immunity was regulated majorly by SERPING1, a complement 1 (C1) inhibitor. This inhibitor also modulates bradykinin, a potent vasodilator. Proteins in tear fluid depicted the ELISA result of the responders. B. Pathways enriched in the tear fluid proteome of treatment nonresponders and corresponding pathophysiology. The plots illustrate key signaling pathways, including NOTCH, WNT, and subsequent immune and inflammatory response pathways (NETosis in specific) in nonresponders. Proteins in tear fluid depicted the ELISA result of the nonresponders
